Reaction: Galabiosylceramide + H2O <=> Galactosylceramide + D-Galactose
KEGG reaction R06094

[Equation]
Galabiosylceramide + H2O <=> Galactosylceramide + D-Galactose

[Compounds]
H2O (C00001, H2O)
D-Galactose (C00124, C6H12O6)

[Enzymes]
alpha-galactosidase (EC 3.2.1.22)

[Orthologs]
alpha-galactosidase (GLA, K01189): human GLA
alpha-galactosidase (melA, K07406): E. coli melA
alpha-galactosidase (galA, rafA, K07407): Arabidopsis AT3G56310, AGAL2, AGAL1

[Comment]
Same as: R04019
